3-deoxy-D-manno-octulosonate biosynthesis in Pseudomonas savastanoi pv. phaseolicola (strain 1448A / Race 6) (Pseudomonas syringae pv. phaseolicola (strain 1448A / Race 6))

Class: Carbohydrate biosynthesis

Sub-pathway: 3-deoxy-D-manno-octulosonate from D-ribulose 5-phosphate
Step 2 of 3: 2-dehydro-3-deoxyphosphooctonate aldolase, gene kdsA (PSPPH_3821), UniProt Q48F78, EC 2.5.1.55
  D-arabinose 5-phosphate + phosphoenolpyruvate + H2O = 3-deoxy-alpha-D-manno-2-octulosonate-8-phosphate + phosphate [RHEA:14053]
  Location: Cytoplasm
  Evidence for the pathway: by sequence model
